Gluconeogenesis in Staphylococcus carnosus (strain TM300)

Class: Carbohydrate biosynthesis

Member: Phosphoenolpyruvate carboxykinase (ATP), gene pckA (Sca_1390), UniProt B9DN20, EC 4.1.1.49
  oxaloacetate + ATP = phosphoenolpyruvate + ADP + CO2 [RHEA:18617]
  Cofactors: Mn(2+)
  Location: Cytoplasm
  Function: Involved in the gluconeogenesis. Catalyzes the conversion of oxaloacetate (OAA) to phosphoenolpyruvate (PEP) through direct phosphoryl transfer between the nucleoside triphosphate and OAA.
  Evidence for the pathway: by sequence model
